Pathway: chitin degradation
Organism: Shigella flexneri

Class: Glycan degradation

Member: Chitooligosaccharide deacetylase, gene chbG (SF1495), UniProt P59746, EC 3.5.1.105
  N,N'-diacetylchitobiose + H2O = N-acetyl-beta-D-glucosaminyl-(1->4)-D-glucosamine + acetate [RHEA:27469]
  diacetylchitobiose-6'-phosphate + H2O = N'-monoacetylchitobiose-6'-phosphate + acetate [RHEA:35083]
  Cofactors: Mg(2+)
  Location: Cytoplasm
  Evidence for the pathway: by sequence model
